Relations of Homo sapiens RN7SL751P in Comparative Toxicogenomics Database, through Pathway Commons

RN7SL751P is affected by S-(1,2-dichlorovinyl)-L-cysteine [PMID 35811015]; lipopolysaccharide [PMID 35811015].